L-serine biosynthesis in Bordetella avium (strain 197N)

Class: Amino-acid biosynthesis

Sub-pathway: L-serine from 3-phospho-D-glycerate
Step 2 of 3: Phosphoserine aminotransferase, gene serC (BAV1348), UniProt Q2L2T1, EC 2.6.1.52
  O-phospho-L-serine + 2-oxoglutarate = 3-phosphooxypyruvate + L-glutamate [RHEA:14329]
  4-(phosphooxy)-L-threonine + 2-oxoglutarate = (R)-3-hydroxy-2-oxo-4-phosphooxybutanoate + L-glutamate [RHEA:16573]
  Cofactors: pyridoxal 5'-phosphate
  Location: Cytoplasm
  Evidence for the pathway: by sequence model
